Pathway figure: Wnt/Beta-catenin cell signaling pathway
Paper: Regulation of the Wnt/β-Catenin Signaling Pathway by Human Papillomavirus E6 and E7 Oncoproteins. Jesus Omar Muñoz Bello, et al. Viruses. 2015 Aug;7(8):4734-4755. PMC4576203, F1
Candidate Homo sapiens genes, from OCR of the figure and alias matching: APC, CTNNB1, FOXM1, TLE1
Candidate Mus musculus genes, from OCR of the figure and alias matching: Apc, Ctnnb1, Foxm1, Axin2, Myc, Tle1

Caption: Wnt/β-catenin cell signaling pathway. (A) In the absence of stimuli (OFF-STATE), the Fz receptors are regulated by a group of antagonist proteins, such as SFRP, which prevent further receptor-ligand interaction. In the cytoplasm, a degradation complex is formed, to which β-catenin is recruited and phosphorylated at specific residues by the GSK3β and CK1 kinases. These phosphorylated sites are recognized by βTrCP ubiquitin ligase, which mediates β-catenin proteosomal degradation. In the nucleus, the Groucho/TLE repressor binds to TCF/LEF, avoiding its transcriptional activation; (B) In the presence of Wnt ligands (ON-STATE), LRP5/6 and Fz dimerize; subsequently, Axin binds to LRP5/6, whereas Disheveled (Dvl) interacts with Fz, allowing Axin-Dvl binding and the disassembly of the β-catenin degradation complex. Finally, β-catenin is released in the cytoplasm and translocated to the nucleus, aided by its binding partner FOXM1, where it binds to TCF/LEF and detaches the Groucho/TLE repressor.
